MNXR140389: baicalein peroxidase

Reaction: 6,7-dehydrobaicalein (MNXM148676) + 2 H2O (WATER) = H(+) (MNXM1) + baicalein (MNXM2501) + H2O2 (MNXM732620)
Mass and charge balanced.
EC numbers: 1.11.1.7 (peroxidase)

The same reaction in each source database:
- MetaCyc RXN-14240 (baicalein peroxidase): baicalein + hydrogen peroxide => 6,7-dehydrobaicalein + 2 H2O
- ModelSEED rxn41698 (baicalein peroxidase): H2O2 + Baicalein = 2 H2O + 6,7-dehydrobaicalein
